Damage processing
Signalling relations curated in SPIKE. Organism: Homo sapiens.

Upstream: MRN activates (+) Damage processing [Shrivastav 2008, PMID 18157161]
Upstream: LIG4 activates (+) Damage processing by transcription regulation [Burma 2006, PMID 16822724]
Upstream: POLL activates (+) Damage processing [Daley 2005, PMID 15964833]
Upstream: POLM activates (+) Damage processing [Burma 2006, PMID 16822724]
Upstream: PNKP activates (+) Damage processing by transcription regulation [Burma 2006, PMID 16822724]
Upstream: EME1 activates (+) Damage processing. EME1 and MUS81 (MIM 606591) form an endonuclease complex that cleaves branched DNA structures, especially those arising during stalled DNA replication [Iijima 2008, PMID 18772547]
Upstream: DNA2 activates (+) Damage processing [Tomimatsu 2009, PMID 19444312] [Zhu 2008, PMID 18805091]
Upstream: BLM activates (+) Damage processing by dephosphorylation [Tomimatsu 2009, PMID 19444312]
Upstream: LIG1 activates (+) Damage processing [Auclair 2009, PMID 19440044]
Upstream: FEN1 activates (+) Damage processing [Auclair 2009, PMID 19440044]
Upstream: TREX1 activates (+) Damage processing [Hegde 2010, PMID 20714778] [Wang 2009, PMID 19617005]
Upstream: POLK activates (+) Damage processing by dephosphorylation [Auclair 2009, PMID 19440044]
Upstream: POLH activates (+) Damage processing by dephosphorylation [Haracska 2001, PMID 11585903]
Upstream: LIG3-XRCC1 activates (+) Damage processing by dephosphorylation [Auclair 2009, PMID 19440044]
Upstream: ERCC2 activates (+) Damage processing [Rubbi 2003, PMID 12574133]
Upstream: ERCC1-XPF(ERCC4) activates (+) Damage processing by dephosphorylation [Fousteri 2008, PMID 18166977]
Upstream: ERCC4 activates (+) Damage processing [Rubbi 2003, PMID 12574133]
Upstream: ERCC3 activates (+) Damage processing [Rubbi 2003, PMID 12574133]
Upstream: ERCC5 activates (+) Damage processing [Rubbi 2003, PMID 12574133]
Upstream: H1 activates (+) Damage processing [Rosidi 2008, PMID 18250087]
Upstream: DCLRE1C activates (+) Damage processing [Beucher 2009, PMID 19779458]
Upstream: LIG3 activates (+) Damage processing by transcription regulation [Rosidi 2008, PMID 18250087]
Upstream: DNA Polymerase delta tetramer activates (+) Damage processing [Kamath-Loeb 2000, PMID 10781066]
Upstream: EXO1 activates (+) Damage processing. In S.serevisiae !! - but probably also in vertebrates In meiotic cells, the exo1 mutation reduces the processing of DSBs and the frequency of crossing over, but not the frequency of gene conversion. These results suggest that Exo1 functions in the processing of DSB ends and in meiotic crossing over. [Tsubouchi 2000, PMID 10888664]
Downstream: Damage processing activates (+) Damaged DNA bases [Auclair 2009, PMID 19440044]
Downstream: Damage processing activates (+) ssDNA [Auclair 2009, PMID 19440044]
Interacts with: AP [PMID 10872450]; End of the repair process [PMID 15964833]; DNA helix distortion [PMID 19440044]